Enzyme: Deleted entry
EC 1.3.99.1
Class: Oxidoreductases > Acting on the CH-CH group of donors > With unknown physiological acceptors

Comment:
* Deleted entry: succinate dehydrogenase. The activity is included in EC 1.3.5.1, succinate dehydrogenase (quinone).

History:
* EC 1.3.99.1 created 1961, deleted 2014
